Timp2 (MGI:MGI:98753)
Organism: Mus musculus
Type: Gene Ontology causal activity model

Annotated activities:
- Timp2 has enzyme activator activity [mutant phenotype: PMID 10827175]
- Timp2 has integrin binding [direct assay: PMID 15901773]
- Timp2 has metalloendopeptidase inhibitor activity [mutant phenotype: PMID 10827176]
- Timp2 acts causally upstream of or within regulation of neuron differentiation [direct assay, mutant phenotype: PMID 15901773]
- Timp2 acts causally upstream of or within negative regulation of cell population proliferation [direct assay: PMID 15901773]
- Timp2 acts causally upstream of or within obsolete cellular response to organic substance [direct assay: PMID 11869290]
- Timp2 acts causally upstream of or within regulation of MAPK cascade [direct assay: PMID 15901773]
Other statements:
- Timp2 (located in basement membrane) [direct assay: PMID 12950084]
- Timp2 (located in cell surface) [direct assay: PMID 15901773]